Organism: Homo sapiens

Components:
1. SCNN1A (Epithelial sodium channel subunit alpha, UniProt P37088)
2. SCNN1B (Epithelial sodium channel subunit beta, UniProt P51168)
3. SCNN1G (Epithelial sodium channel subunit gamma, UniProt P51170)
4. SCNN1D (Epithelial sodium channel subunit delta, UniProt P51172)

Antagonists: amiloride (CHEBI:2639); zinc ion (Zn2+, CHEBI:29105)
Disease: Pseudohypoaldosteronism type I (PHA1) [MONDO:0019161]: a primary form of mineralocorticoid resistance presenting in the newborn with renal salt wasting, failure to thrive and dehydration. Caused by beta subunit loss of function mutation leading to decreased blood pressure.; Liddle syndrome (LIDDS) [MONDO:0008323]: a rare, autosomal dominant form of hypertension characterized by pseudoaldosteronism with hypokalemic alkalosis and severe early-onset hypertension associated with decreased plasmatic levels of potassium, renin and aldosterone. Caused by truncations of or mutation in PY motif of beta or gamma subunits leading to constitutive activation of the renal epithelial sodium channel. The PY motif contains the E3 ligase interaction site that is essential for the ubiquination and degradation of subunits. Constitutive activation of the epithelial sodium channel can also be caused by high dietary salt intake or excessive licorice consumption.; Hypertension [EFO:0000537]: persistently high systemic arterial blood pressure. Based on multiple readings, hypertension is currently defined as when systolic pressure is consistently greater than 140 mm Hg or when diastolic pressure is consistently 90 mm Hg or more. Loss of epithelial sodium channel self-inhibition activity under high sodium conditions leads to salt-sensitive hypertension [MP:0004217]: sustained high blood pressure that is maintained with the amount of salt consumed in the diet; blood pressure may return to normotensive with a low salt diet.; Cystic fibrosis (CF) [MONDO:0009061]: an autosomal recessive disorder characterized by the production of sweat with a high salt content and mucus secretions with an abnormal viscosity due to airway surface liquid (ASL) dehydration. As the mucus traps particles and pathogens a lack of regular mucus clearance in patients can lead to serious lung infections. The disease is chronic and generally progressive, with onset usually occurring during early childhood or, occasionally, at birth (meconium ileus). Virtually any internal organ may be involved but the principle manifestations concern the breathing apparatus (chronic bronchitis), pancreas (pancreatic insufficiency, adolescent diabetes and occasionally pancreatitis) and, more rarely, the intestine (stercoral obstruction) or liver (cirrhosis). The most common form of cystic fibrosis is associated with respiratory symptoms, digestive problems (steatorrhea and/or constipation), elevated sweat electrolytes and staturoponderal growth anomalies. Mortality and morbidity depend on the extent of bronchopulmonary involvement. Male sterility is a constant feature. Late-onset forms, which are usually only mild or monosymptomatic, have also been reported. Characterized by alterations in the CFTR protein (cystic fibrosis transmembrane conductance regulator, P13569). The absence of the CFTR in apical membranes causes epithelial sodium channel (ENaC) hyperactivity, excessive sodium absorption, ASL dehydration and acidification of the extracellular space leading to lung infections. SPLUNC1 negatively regulates ENaC activity and therefore maintains normal ASL homeostasis. Under ASL dehydration and acidic conditions this interaction is abolished.; Bronchiectasis [HP:0002110]: a bronchial disease that is a chronic inflammatory condition of one or more bronchi or bronchioles marked by dilatation and loss of elasticity of the walls resulting from damage to the airway wall leading to the formation of small sacs on the bronchial wall and impairment of cilia mobility in the lung. Inflammation of the bronchial wall increases mucus secretion which serves as a breeding ground for bacteria. Bronchiectasis is caused by repeated respiratory infections, immune deficiency disorders, hereditary disorders (cystic fibrosis or primary ciliary dyskinesia), mechanical factors (inhaled object or a lung tumor) or inhaling toxic substances.
Reactome: R-HSA-2672342
Evidence: biological system reconstruction evidence based on inference from background scientific knowledge used in manual assertion (ECO:0005547)
References: PMID 24043776, PMID 12136275, PMID 16423824, PMID 15821171, PMID 21775436

Complex: Amiloride-sensitive sodium channel complex, delta-alpha-beta-gamma
Complex Portal accession: CPX-312
Also called: Epithelial sodium channel complex, delta-alpha-beta-gamma variant; Epithelial Na+ channel complex, delta-alpha-beta-gamma variant; Amiloride-sensitive Na+ channel complex, delta-alpha-beta-gamma variant; Amiloride-sensitive sodium channel, ENaC; ENaC complex, delta-alpha-beta-gamma variant

Inward cation channel with high sodium selectivity but also permeable to lithium. Activated under low extracellular sodium concentrations and low extracellular pH and self-inhibited by high extracellular sodium concentrations. Activation is dependent on proteolytic cleavage of alpha and gamma subunits, post-translational modifications (such as glycosylation of beta subunit and palmitoylation) and possibly cyclic nucleotides that lift self-inhibition. Regulated by hormones such as aldosterone and vasopressin and inhibited by the diuretic amiloride. Although the channel activity itself is not voltage-gated, ameloride-sensitivity may be voltage-dependent. Channel gating and conductance are comparatively slow. Plays an essential role in electrolyte and blood pressure homeostasis, but also in airway surface liquid (ASL) homeostasis, which is important for proper clearance of mucus and pathogens. Mutations leading to a loss of ASL homeostatis are a trigger for cystic fibrosis. The inward sodium transport may trigger action potentials in neurons by gradually depolarizing membrane potentials. In nephrons may also be activated by shear stress potentially changing the conformation of the bulky extracellular loop or the transmembrane domains and thereby increasing channel opening times. May also play a role in salt and sour taste perception. Found in the apical membrane of many epithelial cell types, especially in the Aldosterone Sensitive Distal Nephron (ASDN), kidney, colon, lung and sweat glands but also in heart, liver, pancreas, skeletal muscle and blood leukocytes. Also expressed in vascular endothelia where their mechanical properties and function differ from epithelial sodium channels (ENaCs) in other tissues: vascular endothelia are ‘leaky’, allowing passive sodium transport through the membrane. Here, ENaCs are activated by increased external sodium concentrations that enhances the sodium influx into the cell. May stabilize F-actin through strengthening of the inter-subunits causing swelling or stiffening of endothelia and which can ultimately lead to hypertension.

Properties: The beta and gamma subunits regulate the channel activity, the alpha and delta subunits regulate channel conductance. Transmembrane domain (TM) 1 lines the plasma membrane, TM2 lines the channel.

Gene Ontology: sensory perception of salty taste (GO:0050914); sensory perception of sour taste (GO:0050915); sodium ion import across plasma membrane (GO:0098719); cellular response to aldosterone (GO:1904045); cellular response to acidic pH (GO:0071468); cellular sodium ion homeostasis (GO:0006883); regulation of blood pressure (GO:0008217); ligand-gated sodium channel activity (GO:0015280); cyclic nucleotide binding (GO:0030551); sodium ion binding (GO:0031402); lithium ion binding (GO:0031403); sodium channel complex (GO:0034706); cellular response to vasopressin (GO:1904117); zinc ion binding (GO:0008270); plasma membrane (GO:0005886)